A biochemical reaction

## Equation
Geraniol + NADP+ <=> Geranial + NADPH + H+

## Compounds
NADPH (C00005, C21H30N7O17P3)
NADP+ (C00006, C21H29N7O17P3)
H+ (C00080, H)
Geranial (C01499, C10H16O)
Geraniol (C01500, C10H18O)

## Substrate-product pairs
NADPH / NADP+ (RC00001)
Geranial / Geraniol (RC00649)

## Pathways
Pinene, camphor and geraniol degradation (map00907)
Microbial metabolism in diverse environments (map01120)

This reaction is geraniol:NADP+ oxidoreductase.
KEGG reaction R03581

## Enzymes
geraniol dehydrogenase (NADP+) (EC 1.1.1.183)

## Orthologs
alcohol/geraniol dehydrogenase (NADP+) (ahr, K12957): E. coli ahr

## Comment
NADP+ (ec 1.1.1.347, see R10308)

## Cross-references
RHEA: 14524
